Acebutolol
Homo sapiens, Comparative Toxicogenomics Database, MeSH D000070

Acebutolol results in increased activity of protein:
- ADRB1 (PMID 12761341)

Acebutolol results in increased expression of mRNA:
- FOS (PMID 12730611)

Acebutolol results in decreased activity of protein:
- REN (PMID 6118215)

Interactions in context:
- [Acebutolol co-treated with ADRB1] results in increased abundance of Cyclic AMP (PMID 12761341)
- CGP 20712A inhibits the reaction [[Acebutolol co-treated with ADRB1] results in increased abundance of Cyclic AMP] (PMID 12761341)
- CGP 20712A inhibits the reaction [Acebutolol results in increased activity of ADRB1 protein] (PMID 12761341)
- [Acebutolol binds to ADRB2 protein] which results in increased abundance of Cyclic AMP (PMID 17925438)
- [Acebutolol binds to ADRB2 protein] which results in increased phosphorylation of MAPK1 protein (PMID 17925438)
- [Acebutolol binds to ADRB2 protein] which results in increased phosphorylation of MAPK3 protein (PMID 17925438)

Effects on cell and tissue processes:
- [Acebutolol co-treated with Diuretics] results in decreased regulation of blood pressure, in Cardiovascular System (PMID 2859781)
- [Acebutolol co-treated with piretanide] results in decreased regulation of blood pressure, in Cardiovascular System (PMID 3289874)
- Acebutolol results in decreased regulation of blood pressure, in Blood Vessels (PMID 6137380)
- Acebutolol results in decreased regulation of blood pressure, in Cardiovascular System (PMID 2859780, 2859781, 2869952)
- [Acebutolol co-treated with Diuretics] results in decreased regulation of heart rate, in Cardiovascular System (PMID 2859781)
- Acebutolol results in decreased regulation of heart rate, in Heart (PMID 6137380)
- Acebutolol results in decreased regulation of heart rate, in Cardiovascular System (PMID 2859780, 2859781, 6118215)
